PHKA2: pathway-derived functional interactions
Reactome functional interaction network. Organism: Homo sapiens.

PHKA2 acts on [catalysis] PYGB, PYGL, PYGM.
PHKA2 is acted on by [catalysis] PRKACA, PRKACB, PRKACG.
PHKA2 is functionally linked, without direction, to [same complex] CALM3, PHKB, PHKG2.